zatebradine
Canis lupus familiaris, Comparative Toxicogenomics Database, MeSH C043636

Effects on cell and tissue processes:
- zatebradine promotes the reaction [Dobutamine results in increased cardiac muscle contraction], in Heart (PMID 8277087)
- zatebradine inhibits the reaction [Dobutamine affects regulation of heart rate], in Heart (PMID 8277087)
- zatebradine results in decreased regulation of heart rate, in Heart (PMID 3674471, 7858851)
- zatebradine results in decreased regulation of heart rate, in Cardiovascular System (PMID 1527735)
